Type: protein
Organism: Homo sapiens

Targets:
- [this protein] is a component of COP9 signalosome variant 1 (complex). PMID 18850735
- [this protein] is a component of COP9 signalosome variant 2 (complex). PMID 18850735

Regulator: COPS6
Identifier: Q7L5N1
Protein name: COP9 signalosome complex subunit 6